2,2-(2-chlorophenyl-4'-chlorophenyl)-1,1-dichloroethene
Mus musculus, Comparative Toxicogenomics Database, MeSH C054919

2,2-(2-chlorophenyl-4'-chlorophenyl)-1,1-dichloroethene results in increased expression of protein:
- Ahr, Map1lc3a, Nr1i3, Nup62 (PMID 32721735)
- Rxra, Rxrb (PMID 26563996)

2,2-(2-chlorophenyl-4'-chlorophenyl)-1,1-dichloroethene results in increased expression of mRNA:
- Becn1, Map1lc3a (PMID 32721735)
- Rxra, Rxrb (PMID 26563996)

2,2-(2-chlorophenyl-4'-chlorophenyl)-1,1-dichloroethene affects the expression of mRNA:
- Map1lc3b, Nr1i3, Nup62 (PMID 32721735)

2,2-(2-chlorophenyl-4'-chlorophenyl)-1,1-dichloroethene results in increased activity of protein:
- Casp3 (PMID 26563996)

2,2-(2-chlorophenyl-4'-chlorophenyl)-1,1-dichloroethene binds to protein:
- Esr1 (PMID 19913605)

Interactions in context:
- ATG7 protein affects the reaction [2,2-(2-chlorophenyl-4'-chlorophenyl)-1,1-dichloroethene results in increased activity of CASP3 protein] (PMID 32721735)
- BECN1 protein affects the reaction [2,2-(2-chlorophenyl-4'-chlorophenyl)-1,1-dichloroethene results in increased activity of CASP3 protein] (PMID 32721735)
- diazepinylbenzoic acid inhibits the reaction [2,2-(2-chlorophenyl-4'-chlorophenyl)-1,1-dichloroethene results in increased activity of CASP3 protein] (PMID 26563996)
- ethyl (5-(diethylglycyl)-10,11-dihydro-5H-dibenzo(b,f)azepin-3-yl)carbamate inhibits the reaction [2,2-(2-chlorophenyl-4'-chlorophenyl)-1,1-dichloroethene results in increased activity of CASP3 protein] (PMID 32721735)
- RXRA mRNA promotes the reaction [2,2-(2-chlorophenyl-4'-chlorophenyl)-1,1-dichloroethene results in increased activity of CASP3 protein] (PMID 26563996)
- RXRB mRNA promotes the reaction [2,2-(2-chlorophenyl-4'-chlorophenyl)-1,1-dichloroethene results in increased activity of CASP3 protein] (PMID 26563996)
- 2,2-(2-chlorophenyl-4'-chlorophenyl)-1,1-dichloroethene inhibits the reaction [Colforsin results in increased activity of CYP11B1 protein] (PMID 18651133)

Effects on cell and tissue processes:
- 2,2-(2-chlorophenyl-4'-chlorophenyl)-1,1-dichloroethene results in increased autophagosome assembly, in Embryo, Mammalian, Neocortex, Cells, Cultured (PMID 32721735)
- 2,2-(2-chlorophenyl-4'-chlorophenyl)-1,1-dichloroethene results in increased DNA hypomethylation, in Hippocampus, Neurons, Cells, Cultured (PMID 26563996)
- 2,2-(2-chlorophenyl-4'-chlorophenyl)-1,1-dichloroethene results in increased lactate dehydrogenase activity, in Embryo, Mammalian, Neocortex, Cells, Cultured (PMID 32721735)
- 2-methyl-2H-pyrazole-3-carboxylic acid (2-methyl-4-o-tolylazophenyl)amide inhibits the reaction [2,2-(2-chlorophenyl-4'-chlorophenyl)-1,1-dichloroethene results in increased lactate dehydrogenase activity], in Embryo, Mammalian, Neocortex, Cells, Cultured (PMID 32721735)
- alpha-naphthoflavone inhibits the reaction [2,2-(2-chlorophenyl-4'-chlorophenyl)-1,1-dichloroethene results in increased lactate dehydrogenase activity], in Embryo, Mammalian, Neocortex, Cells, Cultured (PMID 32721735)
- ATG7 protein affects the reaction [2,2-(2-chlorophenyl-4'-chlorophenyl)-1,1-dichloroethene results in increased lactate dehydrogenase activity], in Embryo, Mammalian, Neocortex, Cells, Cultured (PMID 32721735)
- BECN1 protein affects the reaction [2,2-(2-chlorophenyl-4'-chlorophenyl)-1,1-dichloroethene results in increased lactate dehydrogenase activity], in Embryo, Mammalian, Neocortex, Cells, Cultured (PMID 32721735)
- ethyl (5-(diethylglycyl)-10,11-dihydro-5H-dibenzo(b,f)azepin-3-yl)carbamate inhibits the reaction [2,2-(2-chlorophenyl-4'-chlorophenyl)-1,1-dichloroethene results in increased lactate dehydrogenase activity], in Embryo, Mammalian, Neocortex, Cells, Cultured (PMID 32721735)
- 2,2-(2-chlorophenyl-4'-chlorophenyl)-1,1-dichloroethene results in increased positive regulation of cell death, in Hippocampus, Neurons, Cells, Cultured (PMID 26563996)
- 2,2-(2-chlorophenyl-4'-chlorophenyl)-1,1-dichloroethene results in increased positive regulation of cell death, in Neocortex, Neurons, Cells, Cultured (PMID 26563996)
- 2,2-(2-chlorophenyl-4'-chlorophenyl)-1,1-dichloroethene results in increased positive regulation of cell death, in Cerebellum, Neurons, Cells, Cultured (PMID 26563996)
- RXRA mRNA promotes the reaction [2,2-(2-chlorophenyl-4'-chlorophenyl)-1,1-dichloroethene results in increased positive regulation of cell death], in Hippocampus, Neurons, Cells, Cultured (PMID 26563996)
- RXRB mRNA promotes the reaction [2,2-(2-chlorophenyl-4'-chlorophenyl)-1,1-dichloroethene results in increased positive regulation of cell death], in Hippocampus, Neurons, Cells, Cultured (PMID 26563996)
